N-((5-(3-(4,6-difluoro-1H-benzimidazol-2-yl)-1H-indazol-5-yl)-4-methylpyridin-3-yl)methyl)ethanamine
Homo sapiens, Comparative Toxicogenomics Database, MeSH C533671

Effects on cell and tissue processes:
- N-((5-(3-(4,6-difluoro-1H-benzimidazol-2-yl)-1H-indazol-5-yl)-4-methylpyridin-3-yl)methyl)ethanamine affects cell death, in Leukocytes (PMID 17211896)
- N-((5-(3-(4,6-difluoro-1H-benzimidazol-2-yl)-1H-indazol-5-yl)-4-methylpyridin-3-yl)methyl)ethanamine results in decreased cell population proliferation, in HCT116 Cells (PMID 17211896)
